KRAS in NSCLC: State of the Art and Future Perspectives
KRAS in NSCLC: State of the Art and Future Perspectives. Priscilla Cascetta, et al. Cancers (Basel). 2022 Nov;14(21):5430. PMC9656434, F1

KRAS activation and its downstream pathway. KRAS proteins are key elements in transducing extracellular signaling to downstream pathways. Intracellular KRAS proteins may present in two functional forms, KRAS-GTP and KRAS-GDP, which correspond to their active and inactive state, respectively. Transition from the KRAS-GDP to KRAS-GTP binding state is usually mediated by GEFs proteins and occurs via other adaptor and recruiter proteins, such as Grb2 and SHP-2. Conversely, transition from KRAS-GDP to KRAS-GTP usually requires GAPs proteins. Downstream signaling of KRAS normally includes RAF-MEK-ERK, PI3K/AKT and RAL pathways, implied in the regulation of cellular proliferation, migration, and death.
